SEED subsystem: Respiratory Complex I

The proton-pumping NADH:ubiquinone oxidoreductase, which is also called respiratory complex I, transfers electrons from NADH to ubiquinone via one flavin mononucleotide (FMN) and up to nine iron-sulfur clusters.Respiratory chain Complex I or NADH:quinone oxidoreductase catalyzes oxidation of NADH in the mitochondrial matrix or bacterial cytoplasm and reduction of quinone in the membrane, coupled to pumping of 4H(+)/2e(-) across the membrane. The same enzyme complex is also capable of the reverse reaction, i.e. Deltamu(H(+))-supported NAD(+) reduction.
A structural minimal form of complex I consisting of 14 (13 inE.coli)different subunits called NuoA to NuoN (or Nqo1 to Nqo14). The isolated Escherichia coli complex I can be split into a NADH dehydrogenase fragment, a connecting fragment, and a membrane fragment. The soluble NADH dehydrogenase fragment represents the electron input part of the complex and consists of the subunits NuoE, F, and G.(Uhlmann, Friedrich,Biochemistry. 2005 Feb 8;44(5):1653-8.)The FMN and four iron-sulfur clusters have been detected in this fragment .Two EPR-detectable [4Fe-4S] clusters are bound to the NuoI in from Rhodobacter capsulatus. NuoB was shown to carry FeS cluster in E.coli.
NuoB, NuoD, NuoC constitute connecting module of complex I. Role of NuoC is not studied well.
NuoH subunit is seemingly involved in quinone binding (Roth, Hagerhall,Biochim Biophys Acta. 2001 Apr 2;1504(2-3):352-62). NuoD, NuoB interface was also shown to be involvd in quinone binding (Prieur et al,Biochim Biophys Acta. 2001 Apr 2;1504(2-3):173-8. )
6-8 membrane domain subunits considered to be involved in H(+)(Na(+)) translocation: NuoA, NuoL, NuoM, NuoN,NuoK, NuoJ, The Complex I enzyme has evolved from smaller functional building blocks. Three Complex I protein subunits, NuoL, NuoM and NuoN, show primary sequence similarity to one particular class of antiporters.Multisubunit antiporter complex is suposed to be recruited to the ancestral enzyme. It was also concluded that the last common ancestor of the Complex I enzyme family and membrane bound NiFe hydrogenases of type 3 and 4 contained the NuoKLMN subunit module.(Mathiesen, Hagerhall,FEBS Lett. 2003 Aug 14;549(1-3):7-13.)
Module organisation of Complex I is reflected in engaging of its subuits and blocks of subunits in different protein complexes in many orgnisms. It is still unclear whether the cyanobacterial ndh gene products actually form a single large protein complex or exist as smaller independent complexes. For example, paralogs of Subunits 4 and 5 are involved in carboxysome CO2 uptake and NuoE homolog (HoxE), is part of the bidirectional hydrogenase in Cyanobacteria. (Schmitz et al, Biochim Biophys Acta. 2002 Apr 22;1554(1-2):66-74). We also noticed, that NUOE is a potential component of hydrogenase in Bacteroides thetaiotaomicron VPI-5482 [B](gene clustering evidence).

Literature:
Chloroplast NDH: A different enzyme with a structure similar to that of respiratory NADH dehydrogenase. Shikanai T Biochimica et biophysica acta 2016 Jul, PMID 26519774
The NADH:ubiquinone oxidoreductase (complex I) from Escherichia coli. Friedrich T Biochimica et biophysica acta 1998 May 6, PMID 9593861
Isolation and characterization of the proton-translocating NADH: ubiquinone oxidoreductase from Escherichia coli. Leif H European journal of biochemistry 1995 Jun 1, PMID 7607227
EPR signals assigned to Fe/S cluster N1c of the Escherichia coli NADH:ubiquinone oxidoreductase (complex I) derive from cluster N1a. Uhlmann M Biochemistry 2005 Feb 8, PMID 15683249
Role of subunit NuoL for proton translocation by respiratory complex I. Steimle S Biochemistry 2011 Apr 26, PMID 21417432